L-cysteine biosynthesis VII (from S-sulfo-L-cysteine) (MetaCyc pathway; reactions matched in BKMS-react)

1. acetyl-CoA + L-serine = CoA + O-acetyl-L-serine
   enzyme: serine O-acetyltransferase (EC 2.3.1.30) [Escherichia coli K-12 cysE; Arabidopsis thaliana SAT1, SAT2, SAT3, SAT4, SAT5; Bacillus subtilis subsp. subtilis str. 168 cysE]
   note: natural substrates
   ids: KEGG R00586; MetaCyc SERINE-O-ACETTRAN-RXN; SABIO-RK 986; BRENDA BR44030
2. O-acetyl-L-serine + thiosulfate = S-sulfo-L-cysteine + acetate
   enzyme: S-sulfo-L-cysteine synthase (O-acetyl-L-serine-dependent) (EC 2.5.1.144) [Arabidopsis thaliana CS26]; cysteine synthase (EC 2.5.1.47) [Saccharomyces cerevisiae S288C MET17, MCY1, HSU1; Escherichia coli K-12 cysK, cysM; Arabidopsis thaliana DES1, CYSC1, CYSD1, CYSD2, OASA1, OASC, OASB; Bacillus subtilis subsp. subtilis str. 168 cysK, ytkP]
   note: natural substrates
   ids: KEGG R03132; MetaCyc SULFOCYS-RXN; SABIO-RK 2967; BRENDA BR52416
3. glutathione + oxidized glutaredoxin = glutathione disulfide + reduced glutaredoxin
   enzyme: no enzyme assigned
   note: natural substrates, generic
   ids: MetaCyc PRODISULFREDUCT-A-RXN
4. S-sulfo-L-cysteine + reduced glutaredoxin = L-cysteine + sulfite + oxidized glutaredoxin + H+
   enzyme: no enzyme assigned
   note: natural substrates, generic
   ids: MetaCyc RXN-18586
Gene names in square brackets are Swiss-Prot proteins with that EC number.